BA synthesis, gut microbiome-mediated transformation, and enterohepatic circulation
Bile acid signaling, metabolism, and aging. Ji Sun, et al. Liver Res. 2026 Mar;10(1). PMC13063275, F1

Overview of BA synthesis, gut microbiome-mediated transformation, and enterohepatic circulation. Primary BAs, including CA and CDCA, are synthesized from cholesterol in hepatocytes via two main pathways: the classic pathway, initiated by CYP7A1, which generates 12α-hydroxylated BAs such as CA with CYP8B1 activity, and non-12α-hydroxylated BAs such as CDCA in the absence of CYP8B1 activity; and the alternative pathway, initiated by CYP27A1, which produces non-12α-hydroxylated BAs such as CDCA. These BAs are then conjugated with glycine or taurine via BACS and BAAT to form bile salts and secreted into the bile canaliculi through the BSEP. Upon release into the intestine after a meal, conjugated BAs undergo microbiome-mediated biotransformation. This includes deconjugation by BSH, 7α-dehydroxylation by 7α-dehydroxylases to generate secondary BAs such as DCA and LCA, followed by further modifications, including oxidation-reduction, epimerization, and 5α-reduction, catalyzed by oxidases, epimerases, and 5α-reductase, respectively. These reactions contribute to the formation of UDCA and iso-BAs. In the terminal ileum, BAs are actively reabsorbed by enterocytes via the ASBT, where FXR activation induces FGF15/19, which signals to the liver to suppress CYP7A1-and CYP8B1-mediated BA synthesis. In enteroendocrine L-cells, TGR5 activation by secondary BAs promotes GLP-1 secretion. The recirculated BAs return to hepatocytes via the portal vein, completing the enterohepatic circulation. Abbreviations: ASBT, apical sodium-dependent bile acid transporter; BAAT, bile acid-CoA: amino acid N-acyltransferase; BACS, bile acid-CoA synthetase; BAs, bile acids; BSH, bile salt hydrolase; BSEP, bile salt export pump; CA, cholic acid; CDCA, chenodeoxycholic acid; CYP7A1, cholesterol 7α-hydroxylase; CYP8B1, sterol 12α-hydroxylase; CYP27A1, sterol 27-hydroxylase; DCA, deoxycholic acid; FGF15/19, fibroblast growth factor 15/19; FXR, farnesoid X receptor; GLP-1, glucagon-like peptide-1; LCA, lithocholic acid; RXR, retinoid X receptor; TGR5, Takeda G protein-coupled receptor 5; UDCA, ursodeoxycholic acid

Possible Homo sapiens genes, matched automatically to the figure's text: CYP7A1, CYP27A1, CYP8B1, CYP7B1, BAS, FGF19
